Reaction: Aldehydes (MNXM491164) + NH4(+) (MNXM729302) + H2O2 (MNXM732620) = Aliphatic-Amines (MNXM491179) + O2 (MNXM735438) + H2O (WATER)
Not balanced or not checked.
Compounds:
- Aldehydes (MNXM491164; seedM:cpd22319), CHO*, charge 0, SMILES [*]C([H])=O
- NH4(+) (MNXM729302; chebi:28938), H4N, charge 1, SMILES [H][N+]([H])([H])[H]
- H2O2 (MNXM732620; chebi:16240), H2O2, charge 0, SMILES [H]OO[H]
- Aliphatic-Amines (MNXM491179; seedM:cpd22327), CH5N*, charge 1, SMILES [*]C([H])([H])[N+]([H])([H])[H]
- O2 (MNXM735438; chebi:15379), O2, charge 0, SMILES O=O
- H2O (WATER; mnx:WATER), H2O, charge 0, SMILES [H]O[H]

The same reaction in each source database:
- ModelSEED: H2O + O2 + Aliphatic-Amines = NH3 + H2O2 + Aldehydes
- ModelSEED: H2O + O2 + Aliphatic-Amines = H2O2 + NH4+ + Aldehydes

Names: Aliphatic-amine oxidase; AMINEOXID-RXN.c; AMINEOXID-RXN.n; AMINEOXID-RXN.p; primary-amine oxidase
EC numbers: 1.4.3.21 (primary-amine oxidase)
Source identifiers: ModelSEED rxn19154, ModelSEED rxn19155, ModelSEED rxn19156, ModelSEED rxn43536
MetaNetX MNXR175305
